TGFBR2 (Homo sapiens): relations recorded in INOH
These relations were computed from reaction records, so a cited paper may support only one of the underlying steps. Where INOH names a whole class, such as kinases, every member is listed, tested or not.

TGFBR2 changes the state of AKT1 [PMID 13678960, 15996891, 16303314]; AKT2 [PMID 13678960, 15996891, 16303314]; AKT3 [PMID 13678960, 15996891, 16303314].
TGFBR2 controls phosphorylation of AKT1 [PMID 15996891, 16303314]; AKT2 [PMID 15996891, 16303314]; AKT3 [PMID 15996891, 16303314].